SynGO synapse annotation of Homer3
GO-CAM causal activity model. Organism: Mus musculus.
Rationale: Knockdown of Homer3 activates mGluR1 signaling in cerebellar neurons suggesting that Homer3 is a negative regulator of mGluR signaling. 43/11/2017 Pim - The authors show that interaction of Homer3 with the receptor modulates the intrinsic activity of the mGluRs: "Our data show that neuronal activity-dependent modulation of the interaction between a GPCR and its associated intracellular protein can elicit receptor activity independently of agonist binding, and with a time constant different from that of agonist-mediated activation.". Experimental description: from M&M: "Cerebellar cultures were prepared from one-week-old mice"

Annotated activities:
1. activity of Homer3 [RNAi, cell-based assay, patch-clamp recording: PMID 11418862]
   part of: obsolete regulation of postsynaptic neurotransmitter receptor activity [PMID 11418862]

Gene products: Homer3